Drug: Adipic acid (NF)
KEGG drug D08839

Properties:
  Formula: C6H10O4
  Exact mass: 146.0579
  Mol weight: 146.14

Efficacy:
  Pharmaceutic aid (stabilizing, table disintegrant)

Comment:
  Same as: C06104

Cross-references:
  CAS: 124-04-9
  PubChem: 96025522
  PDB-CCD: 0L1[PDBj]
  LigandBox: D08839
  NIKKAJI: J10.057I
